N-(11-Methyldodecanoyl)-L-phenylalanine
KEGG compound C22993

## Reactions
* 11-Methyldodecanoyl-[acp] + L-Phenylalanine <=> Acyl-carrier protein + N-(11-Methyldodecanoyl)-L-phenylalanine (R13432, EC 2.3.1.327)
